Equation: 4-aminobutanoate + glyoxylate = succinate semialdehyde + glycine
Left side:
- 4-aminobutanoate [γ-aminobutyric acid zwitterion]: CHEBI:59888; formula C4H9NO2, charge 0; SMILES [NH3+]CCCC(=O)[O-]
- glyoxylate: CHEBI:36655; formula C2HO3, charge -1; SMILES O=CC(=O)[O-]
Right side:
- succinate semialdehyde [4-oxobutanoate]: CHEBI:57706; formula C4H5O3, charge -1; SMILES O=CCCC(=O)[O-]
- glycine [glycine zwitterion]: CHEBI:57305; formula C2H5NO2, charge 0; SMILES [NH3+]CC(=O)[O-]
Reaction SMILES (left to right): [NH3+]CCCC(=O)[O-].[H]C(=O)C(=O)[O-]>>O=CCCC(=O)[O-].[NH3+]CC(=O)[O-]
Status: approved, chemically balanced.

Enzymes curated in Swiss-Prot (11 proteins, 4 organisms):
- Arabidopsis thaliana (Mouse-ear cress): POP2 (Q94CE5; experimental; PMID:19264755)
- Solanum lycopersicum (Tomato) (Lycopersicon esculentum): GABA-TP3 (Q84P52; experimental; PMID:19470656); GABA-TP2 (Q84P53; experimental; PMID:19470656); GABA-TP1 (Q84P54; experimental; PMID:19470656)
- Oryza sativa subsp. indica (Rice): OsI_28220 (B8BBZ7); OsI_17385 (Q01K11); OsI_17384 (Q01K12)
- Oryza sativa subsp. japonica (Rice): Os08g0205900 (Q6ZCF0); GABA-T (Q6ZH29); OSL2 (Q7XN11); Os04g0614500 (Q7XN12)

Literature: PMID:19470656, PMID:19264755

Enzyme classification: EC 2.6.1.96, 4-aminobutyrate--pyruvate transaminase
Gene Ontology function: GO:0034387 4-aminobutyrate:pyruvate transaminase activity
Cross-references: KEGG R10179; MetaCyc RXN-13328
Rhea entry RHEA:32267.
